Organism: Escherichia coli ATCC 8739

Reactions catalysed:
a biotinylated [BCCP dimer] + Hydrogen Ion + Phosphate + Adenosine diphosphate + Malonyl-CoA <= Water + Acetyl-CoA + Adenosine triphosphate + carboxylated-biotinylated [BCCP dimer]

Subunits:
Acetyl-coenzyme A carboxylase carboxyl transferase subunit alpha (accA, UniProt B1IQF6), 2 copies, EC 6.4.1.2. Component of the acetyl coenzyme A carboxylase (ACC) complex. First, biotin carboxylase catalyzes the carboxylation of biotin on its carrier protein (BCCP) and then the CO(2) group is transferred by the carboxyltransferase to acetyl-CoA to form malonyl-CoA.
Acetyl-coenzyme A carboxylase carboxyl transferase subunit beta (accD, UniProt P0A9Q5), 2 copies, EC 6.4.1.2. Involved in acetyl-CoA carboxylase activity. Controls translation of mRNA for both itself and the alpha-subunit (accA) by binding to a probable hairpin in the 5' of the mRNA. Binding to mRNA inhibits translation; this is partially relieved by acetyl-CoA. Increasing amounts of mRNA also inhibit enzyme activity.

Enzyme or complex: acetyl-CoA carboxyltransferase